MIBiG BGC0000306: arylomycin

Organism: Streptomyces filamentosus NRRL 11379 (NCBI taxon 457430)
Biosynthetic class: NRPS, Type I (thioesterases SSIG_05823; release by hydrolysis)
Locus: ABYX02000001.1, positions 6273710-6304320
Annotation: completeness complete, quality questionable.

Compounds
- arylomycin: C46H68N6O11, 880.4946 Da; SMILES CCCCCCCCCCCCCCCC(=O)N(C)[C@H](CO)C(=O)N[C@H](C)C(=O)NCC(=O)N(C)[C@H]1C2=CC(=C(C=C2)O)C3=C(C=CC(=C3)C[C@H](NC(=O)[C@@H](NC1=O)C)C(=O)O)O; bioactivity: antibacterial; database ids pubchem:54586211

Genes, in cluster order
- SSIG_07966 (EWS95122.1; 3485 aa, - strand): hypothetical protein. predicted role: biosynthetic; domain order Condensation_Starter - AMP-binding - nMT - PCP - Epimerization - TIGR01720 - Cglyc - AMP-binding - PCP - Epimerization - TIGR01720 - NRPS-COM_Cterm
- SSIG_05822 (EWS95123.1; 389 aa, + strand): hypothetical protein. predicted role: biosynthetic, additional; domains p450
- SSIG_05823 (EWS95124.1; 4297 aa, + strand): hypothetical protein. predicted role: biosynthetic; domain order AMP-binding - PCP - Condensation_LCL - AMP-binding - nMT - PCP - Condensation_LCL - AMP-binding - PCP - Condensation_LCL - AMP-binding - PCP - Thioesterase
- SSIG_05824 (EWS95125.1; 73 aa, + strand): MbtH domain-containing protein. predicted role: biosynthetic, additional
- SSIG_05825 (EWS95126.1; 354 aa, + strand): 4-hydroxyphenylpyruvate dioxygenase
- SSIG_05826 (EWS95127.1; 371 aa, + strand): L-lactate oxidase
- SSIG_05827 (EWS95128.1; 449 aa, + strand): GntR family transcriptional regulator. predicted role: biosynthetic, additional; domain order Aminotran_1_2
- SSIG_05828 (EWS95129.1; 290 aa, + strand): heme ABC exporter, ATP-binding protein CcmA. predicted role: transport
- SSIG_05829 (EWS95130.1; 207 aa, + strand): hypothetical protein

Assembly line
Module 1 on SSIG_07966 (NRPS type1): condensation (Starter) - adenylation selecting serine [Structure-based inference] - epimerase - methyltransferase
Module 2 on SSIG_07966, SSIG_05823 (NRPS type1): condensation - adenylation selecting alanine [Structure-based inference] - epimerase
Module 3 on SSIG_05823 (NRPS type1): condensation (LCL) - adenylation selecting 4-hydroxyphenylglycine [Structure-based inference [doi:10.1021/ja2040877]] - methyltransferase
Module 4 on SSIG_05823 (NRPS type1): condensation (LCL) - adenylation selecting alanine [Structure-based inference]
Module 5 on SSIG_05823 (NRPS type1): condensation (LCL) - adenylation selecting tyrosine [Structure-based inference [doi:10.1021/ja2040877]]

References: PMID 21999343, doi:10.1021/ja2040877